MNXR140372: isorhamnetin 3-O-glucoside 4"-O-coumaryltransferase

Reaction: isorhamnetin 3-O-(4"-O-4-coumaroyl)-glucoside (MNXM114687) + CoA (MNXM727276) = (E)-4-coumaroyl-CoA (MNXM1363816) + isorhamnetin 3-O-beta-D-glucopyranoside (MNXM527533)
Mass and charge balanced.
EC numbers: 2.3.1

The same reaction in each source database:
- MetaCyc RXN-13977 (isorhamnetin 3-O-glucoside 4"-O-coumaryltransferase): isorhamnetin 3-O-glucoside + (E)-4-coumaroyl-CoA => CPD-14993 + coenzyme A
- ModelSEED rxn45679 (isorhamnetin 3-O-glucoside 4"-O-coumaryltransferase): 4-Coumaroyl-CoA + isorhamnetin 3-O-glucoside = CoA + cpd36026
